GLY1 (SGD:S000000772)
Organism: Saccharomyces cerevisiae S288C
Type: Gene Ontology causal activity model

Annotated activities:
- GLY1 has L-allo-threonine aldolase activity [direct assay: PMID 9151955]
- GLY1 acts in L-threonine catabolic process [direct assay: PMID 3086094]
- GLY1 acts in glycine biosynthetic process [direct assay: PMID 3086094]
- GLY1 has threonine aldolase activity [direct assay: PMID 9163906]
Other statements:
- GLY1 (located in cytosol) [direct assay: PMID 12676688]